A compound

Properties
  Formula: C8H9N2O3S. Na
  Exact mass: 236.0232
  Mol weight: 236.2234

The compound described above: Sulfacetamide sodium anhydrous
KEGG compound C08051

Cross-references
  CAS: 127-56-0
  PubChem: 10251
  ChEBI: 9327
  NIKKAJI: J184.357E
